# GYS2 deficiency in glycogen biosynthesis
KEGG network element N00716, Homo sapiens
Type: Variant

## Definition
Glc-1P -- UGP2 >> GYS2*

## Steps
Step 1: Glc-1P (D-Glucose 1-phosphate) is processed by UGP2.
Step 2: The mutant GYS2* fails to act on the product of UGP2.

## Variants
* 2998v1 (GYS2*)  GYS2 deficiency

## Metabolites
* D-Glucose 1-phosphate (C00103)

## Genes
* UGP2; UDP-glucose pyrophosphorylase 2 (GeneID 7360)
* GYS2; glycogen synthase 2 (GeneID 2998)

## Network maps
* Glycogen metabolism (nt06017)

## Diseases
* Glycogen storage disease (H00069)
* Glycogen storage disease type 0a (H01950)

## References
* Orho M et al. Mutations in the liver glycogen synthase gene in children with hypoglycemia due to glycogen storage disease type 0. J Clin Invest 102:507-15 (1998) PMID:9691087
